# LacI regulon

Organism: Enterobacter sp. 638
Source: RegPrecise 3
Regulator type: Transcription factor
Regulation mode: repressor
Size: 1 genes in 1 operons
Method: comparative genomics reconstruction; positions are relative to the first gene's start codon

Regulated operons:
Operon lacZ
  Site: AATTGTGAGCGCTTCGCAAAG at -29 (score 6.3)
  lacZ (Ent638_0928): Beta-galactosidase (EC 3.2.1.23)

Biological process: Lactose utilization
Effector: Allolactose
Regulator family: LacI
Regulator locus tag: Ent638_0927
Regulog: LacI - Enterobacteriales
